Homologous recombination - Homo sapiens (human)
KEGG pathway hsa03440
Organism: Homo sapiens (human) (Eukaryotes > Animals > Mammals > Primates)
Class: Genetic Information Processing > Replication and repair

Homologous recombination (HR) is essential for the accurate repair of DNA double-strand breaks (DSBs), potentially lethal lesions. HR takes place in the late S-G2 phase of the cell cycle and involves the generation of a single-stranded region of DNA, followed by strand invasion, formation of a Holliday junction, DNA synthesis using the intact strand as a template, branch migration and resolution. It is investigated that RecA/Rad51 family proteins play a central role. The breast cancer susceptibility protein Brca2 and the RecQ helicase BLM (Bloom syndrome mutated) are tumor suppressors that maintain genome integrity, at least in part, through HR.

Interactions and regulation
  RAD50 binds MRE11.
  RAD50 is linked to NBN (relation type not given).
  ATM phosphorylates BRCA1.
  BRCA1 binds BARD1 and ABRAXAS1.
  BABAM1 binds BABAM2, BRCC3 and ABRAXAS1.
  BABAM1 is linked to UIMC1 (relation type not given).

Genes
  RAD50 (10111): RAD50 double strand break repair protein [K10866; EC 3.6.-.-]
  CDK2 (1017): cyclin dependent kinase 2 [K02206; EC 2.7.11.22]
  UBE2V1P16 (102723952): UBE2V1 pseudogene 16 [K10704]
  POLD3 (10714): DNA polymerase delta 3, accessory subunit [K03504]
  TOPBP1 (11073): DNA topoisomerase II binding protein 1 [K10728]
  CHEK1 (1111): checkpoint kinase 1 [K02216; EC 2.7.11.1]
  CHEK2 (11200): checkpoint kinase 2 [K06641; EC 2.7.11.1]
  H2AL3 (115482686): H2A.L variant histone 3 [K11251]
  RMI2 (116028): RecQ mediated genome instability 2 [K15365]
  ZSWIM7 (125150): zinc finger SWIM-type containing 7 [K25770]
  SWSAP1 (126074): SWIM-type zinc finger 7 associated protein 1 [K25771]
  EME1 (146956): essential meiotic structure-specific endonuclease 1 [K10882; EC 3.1.22.-]
  RNF168 (165918): ring finger protein 168 [K20779; EC 2.3.2.31]
  DNA2 (1763): DNA replication helicase/nuclease 2 [K10742; EC 5.6.2.3, 3.1.-.-]
  NSMCE1 (197370): NSE1 component of SMC5/6 complex [K22817; EC 2.3.2.27]
  H2AC1 (221613): H2A clustered histone 1 [K11251]
  PDS5B (23047): PDS5 cohesin associated factor B [K11267]
  SMC5 (23137): structural maintenance of chromosomes 5 [K22803]
  PDS5A (23244): PDS5 cohesin associated factor A [K11267]
  SPIDR (23514): scaffold protein involved in DNA repair [K22806]
  RAD54B (25788): RAD54 homolog B [K10877; EC 5.6.2.-]
  NSMCE2 (286053): NSE2 SUMO ligase component of SMC5/6 complex [K22756; EC 2.3.2.-]
  BABAM1 (29086): BRISC and BRCA1 A complex member 1 [K20776]
  MSH6 (2956): mutS homolog 6 [K08737]
  RPA4 (29935): replication protein A4 [K10741]
  H1-0 (3005): H1.0 linker histone [K11275]
  H1-2 (3006): H1.2 linker histone, cluster member [K11275]
  H1-3 (3007): H1.3 linker histone, cluster member [K11275]
  H1-4 (3008): H1.4 linker histone, cluster member [K11275]
  H1-5 (3009): H1.5 linker histone, cluster member [K11275]
  H1-6 (3010): H1.6 linker histone, cluster member [K11275]
  H2AC8 (3012): H2A clustered histone 8 [K11251]
  H2AC7 (3013): H2A clustered histone 7 [K11251]
  H2AX (3014): H2A.X variant histone [K11251]
  H2AZ1 (3015): H2A.Z variant histone 1 [K11251]
  H1-1 (3024): H1.1 linker histone, cluster member [K11275]
  H2AC21 (317772): H2A clustered histone 21 [K11251]
  HUS1 (3364): HUS1 checkpoint clamp component [K10903]
  GEN1 (348654): GEN1 Holliday junction 5' flap endonuclease [K15338; EC 3.1.-.-]
  UBE2NL (389898): ubiquitin conjugating enzyme E2 N like (gene/pseudogene) [K10580; EC 2.3.2.23]
  LIG1 (3978): DNA ligase 1 [K10747; EC 6.5.1.1, 6.5.1.6, 6.5.1.7]
  MCM2 (4171): minichromosome maintenance complex component 2 [K02540; EC 5.6.2.3]
  MCM3 (4172): minichromosome maintenance complex component 3 [K02541; EC 5.6.2.3]
  MCM4 (4173): minichromosome maintenance complex component 4 [K02212; EC 5.6.2.3]
  MCM5 (4174): minichromosome maintenance complex component 5 [K02209; EC 5.6.2.3]
  MCM6 (4175): minichromosome maintenance complex component 6 [K02542; EC 5.6.2.3]
  MCM7 (4176): minichromosome maintenance complex component 7 [K02210; EC 5.6.2.3]
  MLH1 (4292): mutL homolog 1 [K08734]
  MRE11 (4361): MRE11 double strand break repair nuclease [K10865]
  NBN (4683): nibrin [K10867]
  ATM (472): ATM serine/threonine kinase [K04728; EC 2.7.11.1]
  H2AB2 (474381): H2A.B variant histone 2 [K11251]
  H2AB1 (474382): H2A.B variant histone 1 [K11251]
  SYCP3 (50511): synaptonemal complex protein 3 [K19528]
  PIAS4 (51588): protein inhibitor of activated STAT 4 [K16065; EC 2.3.2.27]
  UIMC1 (51720): ubiquitin interaction motif containing 1 [K20775]
  RTEL1 (51750): regulator of telomere elongation helicase 1 [K11136; EC 5.6.2.3]
  POLD1 (5424): DNA polymerase delta 1, catalytic subunit [K02327; EC 2.7.7.7]
  POLD2 (5425): DNA polymerase delta 2, accessory subunit [K02328]
  ATR (545): ATR checkpoint kinase [K06640; EC 2.7.11.1]
  NSMCE4A (54780): NSE4A component of SMC5/6 complex [K22825]
  SLX1A (548593): structure-specific endonuclease subunit SLX1A [K15078; EC 3.6.1.-]
  MACROH2A2 (55506): macroH2A.2 histone [K11251]
  SLF2 (55719): SMC5/6 complex localization factor 2 [K26127]
  H2AJ (55766): H2A.J histone [K11251]
  NSMCE3 (56160): NSE3 component of SMC5/6 complex [K22823]
  RAD18 (56852): RAD18 E3 ubiquitin protein ligase [K10627; EC 2.3.2.27]
  FANCM (57697): FA complementation group M [K10896]
  POLD4 (57804): DNA polymerase delta 4, accessory subunit [K03505]
  BARD1 (580): BRCA1 associated RING domain 1 [K10683]
  RAD1 (5810): RAD1 checkpoint DNA exonuclease [K02830; EC 3.1.11.2]
  RAD9A (5883): RAD9 checkpoint clamp component A [K10994; EC 3.1.11.2]
  RAD17 (5884): RAD17 checkpoint clamp loader component [K06662]
  RAD51 (5888): RAD51 recombinase [K04482]
  RAD51C (5889): RAD51 paralog C [K10870]
  RAD51B (5890): RAD51 paralog B [K10869]
  RAD51D (5892): RAD51 paralog D [K10871]
  RAD52 (5893): RAD52 DNA repair protein [K10873]
  RBBP8 (5932): RB binding protein 8, endonuclease [K20773; EC 3.1.-.-]
  RPA1 (6117): replication protein A1 [K07466]
  RPA2 (6118): replication protein A2 [K10739]
  RPA3 (6119): replication protein A3 [K10740]
  FIGNL1 (63979): fidgetin like 1 [K22766; EC 5.6.2.-]
  BLM (641): BLM RecQ like helicase [K10901; EC 5.6.2.4]
  BRCA1 (672): BRCA1 DNA repair associated [K10605; EC 2.3.2.27]
  SSBP1 (6742): single stranded DNA binding protein 1 [K03111]
  BRCA2 (675): BRCA2 DNA repair associated [K08775]
  TOP3A (7156): DNA topoisomerase III alpha [K03165; EC 5.6.2.1]
  TP53 (7157): tumor protein p53 [K04451]
  TP53BP1 (7158): tumor protein p53 binding protein 1 [K20915]
  H2AC19 (723790): H2A clustered histone 19 [K11251]
  UBE2N (7334): ubiquitin conjugating enzyme E2 N [K10580; EC 2.3.2.23]
  UBE2V1 (7335): ubiquitin conjugating enzyme E2 V1 [K10704]
  UBE2V2 (7336): ubiquitin conjugating enzyme E2 V2 [K10704]
  WRN (7486): WRN RecQ like helicase [K10900; EC 5.6.2.4]
  XRCC2 (7516): X-ray repair cross complementing 2 [K10879]
  XRCC3 (7517): X-ray repair cross complementing 3 [K10880]
  SLX1B (79008): structure-specific endonuclease subunit SLX1B [K15078; EC 3.6.1.-]
  BRCC3 (79184): BRCA1/BRCA2-containing complex subunit 3 [K11864; EC 3.4.19.-]
  SMC6 (79677): structural maintenance of chromosomes 6 [K22804]
  PALB2 (79728): partner and localizer of BRCA2 [K10897]
  SEM1 (7979): SEM1 26S proteasome subunit [K10881]
  RMI1 (80010): RecQ mediated genome instability 1 [K10990]
  PIF1 (80119): PIF1 5'-to-3' DNA helicase [K15255; EC 5.6.2.3]
  MUS81 (80198): MUS81 structure-specific endonuclease subunit [K08991; EC 3.1.22.-]
  H2AC13 (8329): H2A clustered histone 13 [K11251]
  H2AC15 (8330): H2A clustered histone 15 [K11251]
  H2AC14 (8331): H2A clustered histone 14 [K11251]
  H2AC16 (8332): H2A clustered histone 16 [K11251]
  H2AC6 (8334): H2A clustered histone 6 [K11251]
  H2AC4 (8335): H2A clustered histone 4 [K11251]
  H2AC17 (8336): H2A clustered histone 17 [K11251]
  H2AC18 (8337): H2A clustered histone 18 [K11251]
  H2AC20 (8338): H2A clustered histone 20 [K11251]
  H2AB3 (83740): H2A.B variant histone 3 [K11251]
  L3MBTL2 (83746): L3MBTL histone methyl-lysine binding protein 2 [K24387]
  BRIP1 (83990): BRCA1 interacting DNA helicase 1 [K15362; EC 5.6.2.3]
  ATRIP (84126): ATR interacting protein [K10905]
  ABRAXAS1 (84142): abraxas 1, BRCA1 A complex subunit [K20774]
  SLF1 (84250): SMC5/6 complex localization factor 1 [K26126]
  RAD54L (8438): RAD54 like [K10875; EC 5.6.2.-]
  SLX4 (84464): SLX4 structure-specific endonuclease subunit [K10484]
  H2AC12 (85235): H2A clustered histone 12 [K11251]
  PNPT1 (87178): polyribonucleotide nucleotidyltransferase 1 [K00962; EC 2.7.7.8]
  HERC2 (8924): HECT and RLD domain containing E3 ubiquitin protein ligase 2 [K10595; EC 2.3.2.26]
  TOP3B (8940): DNA topoisomerase III beta [K03165; EC 5.6.2.1]
  H2AC11 (8969): H2A clustered histone 11 [K11251]
  H1-10 (8971): H1.10 linker histone [K11275]
  RNF8 (9025): ring finger protein 8 [K10667; EC 2.3.2.27]
  EXO1 (9156): exonuclease 1 [K10746; EC 3.1.-.-]
  H2AC25 (92815): H2A clustered histone 25 [K11251]
  RECQL5 (9400): RecQ like helicase 5 [K10902; EC 5.6.2.4]
  RECQL4 (9401): RecQ like helicase 4 [K10730; EC 5.6.2.4]
  H2AZ2 (94239): H2A.Z variant histone 2 [K11251]
  MACROH2A1 (9555): macroH2A.1 histone [K11251]
  BABAM2 (9577): BRISC and BRCA1 A complex member 2 [K12173]
  MDC1 (9656): mediator of DNA damage checkpoint 1 [K20780]
  CDK1 (983): cyclin dependent kinase 1 [K02087; EC 2.7.11.22, 2.7.11.23]

Network elements
  Double-strand break signaling (N01439): MRN == ATM == H2AX -> MRN+ATM+MDC1+H2AX == RNF8+HERC2+UBE2V2+UBE2N -> MRN+ATM+RNF8+MDC1+H2AX == L3MBTL2 == RNF168+UBE2V2+UBE2N+HERC2 == PIAS4
  DNA end resection and RPA loading (N01446): MRN == CtIP == BRCA1+BARD1 == UIMC1+ABRAXAS+BABAM1+BRE+BRCC3 -> BLM,WRN+DNA2+MRN == RPA
  Double Holliday junction dissolution (N01447): BLM == TOP3A == RMI
  Synthesis-dependent strand annealing (N01449): BLM,RECQL5,RTEL1 -> RAD52
  ATR signaling (N01451)
  Homologous recombination (N01452): RPA == BRCA1+BARD1 == BRCA2+PALB2+DSS1 == RAD51 == BCDX2,CX3 -> RAD54 -> PCNA+RFC == POLD,POLE,POLK,POLH
  RAD51 -dsDNA destabilization (N01539): RFWD3 -| RPA,RAD51 == BCDX2+HELQ

Drugs
  Emzadirib (USAN)

References
  Maloisel L et al. DNA polymerase delta is preferentially recruited during homologous recombination to promote heteroduplex DNA extension. Mol Cell Biol 28:1373-82 (2008) doi:10.1128/MCB.01651-07
  Haruta-Takahashi N and Iwasaki H. [Recombination mediators] Seikagaku 79:449-53 (2007)
  Ouyang KJ et al. Homologous recombination and maintenance of genome integrity: Cancer and aging through the prism of human RecQ helicases. Mech Ageing Dev 129:425-40 (2008) doi:10.1016/j.mad.2008.03.003
  Kawabata M et al. Role of recA/RAD51 family proteins in mammals. Acta Med Okayama 59:1-9 (2005) doi:10.18926/AMO/31987
  Prado F et al. Mitotic recombination in Saccharomyces cerevisiae. Curr Genet 42:185-98 (2003) doi:10.1007/s00294-002-0346-3
  Heyer WD et al. Rad54: the Swiss Army knife of homologous recombination? Nucleic Acids Res 34:4115-25 (2006) doi:10.1093/nar/gkl481
  Michel B et al. Recombination proteins and rescue of arrested replication forks. DNA Repair (Amst) 6:967-80 (2007) doi:10.1016/j.dnarep.2007.02.016
